C15601 (cpd19167) in ModelSEED biochemistry

KEGG C15601

Formed in:
- NADPH + O2 + H+ + 4-Dimethylallylglycinol <=> 2 H2O + NADP + C15601 (rxn15673, EC 1.14.13.85)
- NADPH + O2 + H+ + Glyceocarpin <=> 2 H2O + NADP + C15601 (rxn39805)